Thermodynamics of the reactions of acid phosphatase (EC 3.1.3.2), NIST TECRDB

AMP(aq) + H2O(l) = adenosine(aq) + orthophosphate(aq)
  Ohlmeyer P.; Hoppe-Seyler's Z. Physiol. Chem.; 282 37 (1945). Method: calorimetry. Buffer: citrate (0.015 mol dm-3).
  - ΔH -6.49 kJ/mol, T 297.45 K, pH 3.7
ATP(aq) + 3 H2O(l) = adenosine(aq) + 3 orthophosphate(aq)
  Ohlmeyer P.; Hoppe-Seyler's Z. Physiol. Chem.; 282 37 (1945). Method: calorimetry. Buffer: citrate (0.015 mol dm-3).
  - ΔH -107.9 kJ/mol, T 297.45 K, pH 3.7
L-α-glycerophosphate(aq) + H2O(l) = glycerol(aq) + orthophosphate(aq)
  Ohlmeyer P.; Hoppe-Seyler's Z. Physiol. Chem.; 282 37 (1945). Method: calorimetry. Buffer: citrate (0.015 mol dm-3).
  - ΔH -5.2 kJ/mol, T 297.45 K, pH 4.5
acetyl phosphate(aq) + H2O(l) = acetate(aq) + orthophosphate(aq)
  Meyerhof O.; Shatas R.; Arch. Biochem. Biophys.; 40 253 (1952). Method: calorimetry. Buffer: sodium acetate + acetic acid.
  - ΔH -29.9 kJ/mol, T 306.15 K, pH 5.6
4-nitrophenyl phosphate(aq) + H2O(l) = 4-nitrophenol(aq) + orthophosphate(aq)
  Sturtevant J.M.; J. Am. Chem. Soc.; 77 255 (1955). Method: calorimetry. Buffer: acetate (0.05 mol dm-3).
  - ΔH -26.4 kJ/mol, T 298.15 K, pH 3.62
  - ΔH -26.1 kJ/mol, T 298.15 K, pH 3.72
  - ΔH -26.1 kJ/mol, T 298.15 K, pH 3.82
  - ΔH -25.7 kJ/mol, T 298.15 K, pH 4.32
  - ΔH -24.2 kJ/mol, T 298.15 K, pH 4.74
  - ΔH -24.2 kJ/mol, T 298.15 K, pH 4.76
  - ΔH -20.6 kJ/mol, T 298.15 K, pH 5.27
  - ΔH -20.0 kJ/mol, T 298.15 K, pH 5.37
  - ΔH -17.0 kJ/mol, T 298.15 K, pH 5.85
4-nitrophenyl phosphate(aq) + H2O(l) = 4-nitrophenol(aq) + orthophosphate(aq)
  Rekharsky M.V.; Tishchenko S.A.; Vestn. Mosk. Univ. Ser. 2 Khim.; 32 460 (1992). Method: calorimetry. Buffer: acetate (0.05 mol dm-3).
  - ΔH -25.9 kJ/mol, T 298.15 K, pH 3.00
D-fructose 1,6-bisphosphate(aq) + H2O(l) = D-fructose 6-phosphate(aq) + orthophosphate(aq)
  Meyerhof O.; Green H.; J. Biol. Chem.; 178 655 (1949). Method: chemical analysis.
  - K' 5.3, T 311.15 K, pH 5.8, rating C
D-fructose 1,6-bisphosphate(aq) + H2O(l) = D-fructose 1-phosphate(aq) + orthophosphate(aq)
  Meyerhof O.; Green H.; J. Biol. Chem.; 178 655 (1949). Method: chemical analysis.
  - K' 8, T 311.15 K, pH 5.8, rating C
D-fructose 6-phosphate(aq) + H2O(l) = D-fructose(aq) + orthophosphate(aq)
  Meyerhof O.; Green H.; J. Biol. Chem.; 178 655 (1949). Method: chemical analysis.
  - K' 260, T 311.15 K, pH 5.8, rating C
D-fructose 1-phosphate(aq) + H2O(l) = D-fructose(aq) + orthophosphate(aq)
  Meyerhof O.; Green H.; J. Biol. Chem.; 178 655 (1949). Method: chemical analysis.
  - K' 168, T 311.15 K, pH 5.8, rating C